(2E,11Z,14Z,17Z,20Z,23Z)-hexacosahexaenoyl-CoA (cpd40732) in ModelSEED biochemistry

formula C47H70N7O17P3S, charge -4; SMILES CC/C=C\C/C=C\C/C=C\C/C=C\C/C=C\CCCCCCC/C=C/C(=O)SCCNC(=O)CCNC(=O)[C@H](O)C(C)(C)COP(=O)([O-])OP(=O)([O-])OC[C@H]1O[C@@H](n2cnc3c(N)ncnc32)[C@H](O)[C@@H]1OP(=O)([O-])[O-]; InChIKey SGFMOELYADHXRG-PUSKVLHNSA-J

Synonyms: (2E,11Z,14Z,17Z,20Z,23Z)-hexacosahexaenoyl-coenzyme A(4-); 2trans,11cis,14cis,17cis,20cis,23cis-hexacosahexaenoyl-CoA(4-); 3'-phosphonatoadenosine 5'-{3-[(3R)-4-({3-[(2-{[(2E,11Z,14Z,17Z,20Z,23Z)-hexacosa-2,11,14,17,20,23-hexaenoyl]sulfanyl}ethyl)amino]-3-oxopropyl}amino)-3-hydroxy-2,2-dimethyl-4-oxobutyl] diphosphate}

ChEBI 76467

Formed in:
- (3R)-hydroxy-(11Z,14Z,17Z,20Z,23Z)-hexacosapentaenoyl-CoA <=> H2O + (2E,11Z,14Z,17Z,20Z,23Z)-hexacosahexaenoyl-CoA (rxn50992)
Consumed in:
- NADPH + H+ + (2E,11Z,14Z,17Z,20Z,23Z)-hexacosahexaenoyl-CoA => NADP + (11Z,14Z,17Z,20Z,23Z)-hexacosapentaenoyl-CoA (rxn50993)